Organism: Psychrobacter arcticum 273-4
Source: RegPrecise 3
Regulator type: Transcription factor
Regulation mode: activator (repressor)
Size: 2 genes in 2 operons
Method: comparative genomics reconstruction; positions are relative to the first gene's start codon

Regulated operons:
- glnA. Site: TGCACTTTTATAGTGCT at -462 (score 4.3). Genes: glnA (Psyc_0975): Glutamine synthetase type I (EC 6.3.1.2).
- COG0733. Site: TGCGTCACATTGATGCA at -106 (score 4.3). Genes: COG0733 (Psyc_1525): Predicted sodium dependent transporter.

Regulon: NtrC regulon
Biological process: Nitrogen assimilation
Effector: Phosphorylated NtrB, signal histidine kinase
Regulator family: Fis
Regulator locus tag: Psyc_1538
Regulog: NtrC - Moraxellaceae
